Organism: Homo sapiens

Complexes listed under this subunit:
- m-AAA complex: SPG7, [this subunit] [Compleat, ComplexPortal; PMID 14755292, 8681382, 31327635, 38012514]
- m-AAA protease complex, [this subunit] variant: [this subunit] x6 [ComplexPortal, PDB; PMID 14755292, 31327635, 38012514; PDB:6nyy]

Subunit: AFG3L2